IER2: pathway-derived functional interactions
Reactome functional interaction network. Organism: Homo sapiens.

IER2 is acted on by [expression control] ELK4, JUND, KAT2A, SMARCA4, SMARCB1, SRF, TAF7, TFAP2C, YY1.